Pathway figure: Biostimulant Effects of Chaetomium globosum and Minimedusa polyspora Culture Filtrates on Cichorium intybus Plant: Growth Performance and Metabolomic Traits
Paper: Biostimulant Effects of Chaetomium globosum and Minimedusa polyspora Culture Filtrates on Cichorium intybus Plant: Growth Performance and Metabolomic Traits. Veronica Spinelli, et al. Front Plant Sci. 2022;13:879076. PMC9134003, F10

Caption: Putative metabolic pathway involved in 4-OH-benzoate biosynthesis in C. intybus plant (root and shoot) after treatment with M. polyspora (503) culture filtrate.
